serine O-acetyltransferase
EC 2.3.1.30
Class: Transferases > Acyltransferases > Transferring groups other than aminoacyl groups
Systematic name: acetyl-CoA:L-serine O-acetyltransferase
Also called: SATase; L-serine acetyltransferase; serine acetyltransferase; serine transacetylase

[Reaction]
  acetyl-CoA + L-serine = CoA + O-acetyl-L-serine

[Reactions in KEGG]
  L-Serine + Acetyl-CoA <=> O-Acetyl-L-serine + CoA (R00586)

[Substrates]
  acetyl-CoA; L-serine

[Products]
  CoA; O-acetyl-L-serine

[Pathways]
  Cysteine and methionine metabolism (map00270)
  Sulfur metabolism (map00920)
  Biosynthesis of various antibiotics (map00998)
  Metabolic pathways (map01100)
  Biosynthesis of secondary metabolites (map01110)
  Microbial metabolism in diverse environments (map01120)

[Orthologs]
  serine O-acetyltransferase (cysE, K23304)
  serine O-acetyltransferase (cysE, K00640): Arabidopsis SERAT2;1, ATSERAT3;1, SERAT2;2, SERAT3;2, SERAT1;1; E. coli cysE
  serine/homoserine O-acetyltransferase (dcsE, K19726)

[History]
  EC 2.3.1.30 created 1972

[References]
  Kredich NM and Tomkins GM. The enzymic synthesis of L-cysteine in Escherichia coli and Salmonella typhimurium. J Biol Chem 241:4955-65 (1966) PMID:5332668
  Smith IK and Thompson JF. Purification and characterization of L-serine transacetylase and O-acetyl-L-serine sulfhydrylase from kidney bean seedlings (Phaseolus vulgaris). Biochim Biophys Acta 227:288-95 (1971) PMID:5550822
